Model of how itaconate functions in Arabidopsis
The metabolite itaconate is a transcriptional and posttranslational modulator of plant metabolism, development, and stress response. Tao Zhang, et al. Sci Adv. 2025 Jun 06;11(23). PMC12143382, F6

Itaconate modifies the cysteine residues on many proteins related to photosynthesis, glycolysis, the TCA cycle, auxin synthesis, and more. Simultaneously, many transcript levels are also affected by unknown mechanisms involved in auxin transport, ABA, cytokinin, and Ca2+ pathways. Dashed arrow indicates uncertainty promotion effects; solid arrow indicates certainty promotion effects; dotted line flat head means uncertainty inhibition effects; solid line flat head means certainty inhibition effects

Candidate Homo sapiens genes, from OCR of the figure and alias matching: NIT1, SARDH, SDHB, SORD, SDS, PIN1, PDZD2
